Reaction: neopentalenolactone D + 2-oxoglutarate + O2 = neopentalenolactone E + CO2 + succinate + H2O
Mass and charge balanced.
Compounds:
- neopentalenolactone D (MNXM12449; chebi:70859), C15H19O4, charge -1, SMILES C[C@@H]1OC(=O)C[C@H]2C(C(=O)[O-])=C[C@@H]3CC(C)(C)C[C@]312
- 2-oxoglutarate (MNXM1368744; chebi:16810), C5H4O5, charge -2, SMILES O=C([O-])CCC(=O)C(=O)[O-]
- O2 (MNXM735438; chebi:15379), O2, charge 0, SMILES O=O
- neopentalenolactone E (MNXM12450; metacycM:CPD-13638), C15H17O4, charge -1, SMILES C=C1OC(=O)C[C@H]2C(C(=O)[O-])=CC3CC(C)(C)C[C@@]132
- CO2 (MNXM13; chebi:16526), CO2, charge 0, SMILES O=C=O
- succinate (MNXM25; chebi:30031), C4H4O4, charge -2, SMILES O=C([O-])CCC(=O)[O-]
- H2O (WATER; mnx:WATER), H2O, charge 0, SMILES [H]O[H]

The same reaction in each source database:
- MetaCyc: neopentalenolactone D + dioxygen + 2-oxoglutarate => neopentalenolactone E + succinate + CO2 + H2O
- ModelSEED: O2 + 2-Oxoglutarate + neopentalenolactone D = H2O + CO2 + Succinate + neopentalenolactone E

Names: neopentalenolactone D dioxygenase; RXN-12662.c
EC numbers: 1.14.11.-; 1.14.20; 1.14.20.-
Source identifiers: MetaCyc RXN-12662, ModelSEED rxn23090
MetaNetX MNXR117682
